N-Citrylornithine <=> N-Citryputrescine + CO2
KEGG reaction R13586

Equation:
N-Citrylornithine <=> N-Citryputrescine + CO2

References:
Li B et al. Alternative pathways utilize or circumvent putrescine for biosynthesis of  putrescine-containing rhizoferrin. J Biol Chem 296:100146 (2021) PMID:33277357
